Pathway: pentose and glucuronate interconversion
Organism: Brucella suis (strain ATCC 23445 / NCTC 10510)

Class: Carbohydrate metabolism

Member: Uronate isomerase, gene uxaC (BSUIS_B0804), UniProt A9WZA1, EC 5.3.1.12
  D-glucuronate = D-fructuronate [RHEA:13049]
  aldehydo-D-galacturonate = keto-D-tagaturonate [RHEA:27702]
  Evidence for the pathway: by sequence model
Member: Mannonate dehydratase, gene uxuA (BSUIS_B0806), UniProt A9WZA3, EC 4.2.1.8
  D-mannonate = 2-dehydro-3-deoxy-D-gluconate + H2O [RHEA:20097]
  Cofactors: Fe(2+), Mn(2+)
  Function: Catalyzes the dehydration of D-mannonate.
  Evidence for the pathway: by sequence model
